PKIA
Organism: Homo sapiens
Identifier: P61925
Protein name: cAMP-dependent protein kinase inhibitor alpha

Regulation collected from pathway and interaction resources:
PRKACA (cAMP-dependent protein kinase catalytic subunit alpha) acts on PKIA [BioGRID, HINT, HPRD, PhosphoPoint; PMID 8027074, 20137943, 20481595, 21774789, 22213702, 22869112, 25605907, 26578105, 32707033, 35271311, 7905001]
EGFR (Epidermal growth factor receptor) activates PKIA [HPRD, PhosphoPoint, PhosphoSite, SIGNOR, iPTMnet, phosphoELM; PMID 2434500, 1956339]
PRKACB (cAMP-dependent protein kinase catalytic subunit beta) acts on PKIA [HPRD, HuRI, PhosphoPoint; PMID 12798691]
PRKX (cAMP-dependent protein kinase catalytic subunit PRKX) acts on PKIA [HPRD, PhosphoPoint; PMID 10026146]
AR (Androgen receptor) regulates transcription of PKIA [HTRIdb; PMID 20610535]
FOXP3 (Forkhead box protein P3) regulates transcription of PKIA [HTRIdb; PMID 20554955]
hsa-miR-155-5p targets the mRNA of PKIA [miRTarBase; PMID 22473996]
Phosphorylation at Tyr8 by EGFR [HPRD, KEA, SIGNOR, phosphoELM; PMID 1956339, 2434500]
Binding partners, no direction known: DYNLL1 [HINT, HPRD, HuRI; PMID 11978406]

Intercellular roles and location: intracellular